Organism: Pseudomonas aeruginosa PAO1
Source: PAMDB

## Proteins
hypothetical protein (PA0142)

## Metabolites
cyanurate; isopropylamine; N-isopropylammelide; ethylamine; H2O; atrazine; H+; hydroxyatrazine; chloride

Pathway: atrazine degradation I (aerobic) (P141-PWY)